MVB12 (SGD:S000003438)
Organism: Saccharomyces cerevisiae S288C
Type: Gene Ontology causal activity model

Annotated activities:
- MVB12 acts in ATP export [mutant phenotype: PMID 26585826]
- MVB12 acts in protein targeting to vacuole [mutant phenotype: PMID 17135292]
- MVB12 acts in negative regulation of protein-containing complex assembly [mutant phenotype: PMID 17145965]
- MVB12 has ubiquitin binding [direct assay: PMID 19380877]
Other statements:
- MVB12 (located in cytosol) [direct assay: PMID 17145965]
- MVB12 (located in endosome) [high throughput direct assay: PMID 14562095]
- MVB12 (part of ESCRT I complex) [physical interaction: PMID 17145965]